Inhibition of the hedgehog pathway for the treatment of cancer using Itraconazole.
Inhibition of the hedgehog pathway for the treatment of cancer using Itraconazole. Ke Li, et al. Onco Targets Ther. 2019;12:6875-6886. PMC6711563, Figure 3

In cancer cells, the activated SMO and GLI could be suppressed by ITZ, these lead to the inhibition of target genes including Sox9/mTOR, cyclin D1, Wnt/β-catenin, Bcl-2/cyt C, PI3K/AKT/mTOR, vascular endothelial growth factor receptor 2 (VEGFR2), multidrug resistance protein 1 (ABCC1) to inhibit the growth and proliferation of many cancers in vivo and in vitro, arrest cell cycle, inhibit angiogenesis, and induce apoptosis and autophagy.

Possible Homo sapiens genes, matched automatically to the figure's text: WNT6, CCND1, CTNNB1, SMO, MTOR, GLI1, SHH, WNT16, WNT4, SOX9, KDR, WNT3, WNT5A, BCL2, ABCC1, WNT7A, WNT7B, WNT8A, WNT8B, WNT10B, WNT9A, WNT2B, WNT1, WNT2, WNT5B, WNT3A, WNT9B, WNT11, WNT10A
